Network: Mutation-inactivated TPO to iodide organification/coupling reactions
KEGG network element N00789, Homo sapiens
Type: Variant

Definition
TG+(Iodide+Tyr) -- TPO* // TG+(MIT,DIT) -- TPO* // TG+(T3,T4)

Steps
(1) The mutant TPO* fails to convert TG+(Iodide+Tyr) (TG+(Iodide+L-Tyrosine)) to TG+(MIT,DIT) (TG+(3-Iodo-L-tyrosine, 3, 5-Diiodo-L-tyrosine)).
(2) The mutant TPO* fails to convert TG+(MIT,DIT) to TG+(T3,T4) (TG+(Triiodothyronine, Thyroxine)).

Variants
* 7173v1 (TPO*)  TPO mutation

Metabolites
* Iodide (C00708)
* L-Tyrosine (C00082)
* 3-Iodo-L-tyrosine (C02515)
* 3,5-Diiodo-L-tyrosine (C01060)
* Triiodothyronine (C02465)
* Thyroxine (C01829)

Genes
* TG; thyroglobulin (GeneID 7038)
* TPO; thyroid peroxidase (GeneID 7173)

Network maps
* TRH-TSH-TH signaling (nt06322)

Diseases
* Thyroid dyshormonogenesis (H00251)

References
* Peters C et al. DIAGNOSIS OF ENDOCRINE DISEASE: Congenital hypothyroidism: update and perspectives Eur J Endocrinol 179:R297-R317 (2018) doi:10.1530/EJE-18-0383
* Vono-Toniolo J and Kopp P. Thyroglobulin gene mutations and other genetic defects associated with congenital hypothyroidism. Arq Bras Endocrinol Metabol 48:70-82 (2004) doi:10.1590/S0004-27302004000100009
* Grasberger H and Refetoff S. Genetic causes of congenital hypothyroidism due to dyshormonogenesis. Curr Opin Pediatr 23:421-8 (2011) doi:10.1097/MOP.0b013e32834726a4
